SAS5 (SGD:S000005739)
GO-CAM causal activity model. Organism: Saccharomyces cerevisiae S288C.

Annotated activities:
- SAS5 has acetyltransferase activity [direct assay: PMID 11731479]
- SAS5 has histone acetyltransferase activity [direct assay: PMID 12626510]
- SAS5 acts in subtelomeric heterochromatin formation [direct assay: PMID 11731479]
Other statements:
- SAS5 (located in chromatin) [direct assay: PMID 11731479]
- SAS5 (part of SAS acetyltransferase complex) [physical interaction: PMID 15788653]